Possible Homo sapiens genes, matched automatically to the figure's text: FASN, SLC16A1, MMP1, PTK2

Caption: (A) A simplified interaction schema between EV-derived miRNAs and changes in gene expression in osteosarcoma cells (B) Metabolic pathways involved in osteosarcoma metastasis highlighting the lactate importer MCT1 (SLC16A1) and oxidative phosphorylation pathways (ATP5B). (C) Cell migration pathway in osteosarcoma associated with exposure to EV miRNAs emphasizing the interaction between the focal adhesion (PTK2) and oxidative stress pathways (NFE2L2).
Paper: Mesenchymal Stem/Stromal Cells under Stress Increase Osteosarcoma Migration and Apoptosis Resistance via Extracellular Vesicle Mediated Communication. Krishna C. Vallabhaneni, et al. PLoS One. 2016;11(11):e0166027. PMC5094708, F6
Pathway figure: Mesenchymal Stem/Stromal Cells under Stress Increase Osteosarcoma Migration and Apoptosis Resistance via Extracellular Vesicle Mediated Communication
